Signaling Pathway of PGE2 and Its Regulatory Role in T Cell Differentiation
The Signaling Pathway of PGE2 and Its Regulatory Role in T Cell Differentiation. Yang An, et al. Mediators Inflamm. 2021;2021:9087816. PMC8641993, F2

The signaling pathway of PGE2. The schematic diagram shows the downstream signaling pathway of PGE2. The lipid mediator actives or inhibits the target cell via four EP receptors, EP1, EP2, EP3, and EP4. Different receptors activate different signaling pathways which are connected in a network in the cell and cooperate with each other in vital processes.
